Reaction catalysed:
- a 1,2-diacyl-sn-glycero-3-phosphocholine + H2O = a 1-acyl-sn-glycero-3-phosphocholine + a fatty acid + H(+)
Rhea reactions: a 1,2-diacyl-sn-glycero-3-phosphocholine + H2O = a 1-acyl-sn-glycero-3-phosphocholine + a fatty acid + H(+) (RHEA:15801); a 1-O-alkyl-2-acyl-sn-glycero-3-phosphocholine + H2O = a 1-O-alkyl-sn-glycero-3-phosphocholine + a fatty acid + H(+) (RHEA:36231)
Cofactors recorded on its proteins: Ca(2+) (522)
Pathways recorded on its proteins:
- Lipid metabolism; leukotriene B4 biosynthesis (10)
- Membrane lipid metabolism; glycerophospholipid metabolism (7)
- Lipid metabolism; arachidonate metabolism (7)
- Lipid metabolism; prostaglandin biosynthesis (7)
- Glycerolipid metabolism; triacylglycerol degradation (4)
- Lipid metabolism; phospholipid metabolism (3)
- Lipid metabolism; leukotriene C4 biosynthesis (3)
- Lipid metabolism; fatty acid metabolism (2)
- Phospholipid metabolism (2)
- Glycerolipid metabolism (2)

Swiss-Prot proteins (601 in 223 organisms):
- Acanthaster planci (Crown-of-thorns starfish): Q3C2C2, Q3C2C1
- Acanthophis antarcticus (Common death adder): P86523, P81236, P81237
- Acanthophis rugosus (Rough-scaled death adder) (Acanthophis antarcticus rugosus): P85062
- Acanthophis sp. (strain Seram) (Seram death adder): P85060, P85061
- Adamsia palliata (Cloak anemone) (Adamsia carciniopados): Q8WS88
- Agkistrodon bilineatus (Cantil) (Tropical moccasin): Q9PSF9
- Agkistrodon conanti (Florida cottonmouth) (Agkistrodon piscivorus conanti): C0HKC4
- Agkistrodon piscivorus leucostoma (Western cottonmouth) (Acontias leucostoma): A0A411EZW9, C0HM79, C0HKC3
- Agkistrodon piscivorus piscivorus (Eastern cottonmouth): P51972
- Aipysurus laevis (Olive sea snake): P08872
- Anuroctonus phaiodactylus (Mafia scorpion): Q6PXP0
- Apis cerana cerana (Oriental honeybee): Q9BMK4
- Apis dorsata (Giant honeybee): Q7M4I5
- Apis mellifera (Honeybee): P00630
- Arabidopsis thaliana (Mouse-ear cress): PLA2-ALPHA (Q8S8N6), PLA2-BETA (Q8GZB4), PLA2-GAMMA (Q9M0D7), PLA2-DELTA (Q8GV50)
- Aspidelaps scutatus (Shield-nose snake): P07037
- Austrelaps superbus (Lowland copperhead snake) (Hoplocephalus superbus): Q9PRG0, Q9PUI0, Q9PUH9, Q9PUH8, Q9PUH7, Q9PUH4, Q9PUH3, Q9PUH2, Q9PUH1, Q9PUH0, Q9PUG9, Q9PUG8, Q9PUG7, Q9PUI1, Q9PUH6, Q9PUH5, P59359, P59067, P59068, P59069, P59070, P59066
- Beauveria bassiana (strain ARSEF 2860) (White muscardine disease fungus) (Tritirachium shiotae): PLA2 (J4KMY5)
- Bitis arietans (African puff adder): P0DKT6
- Bitis caudalis (Horned adder) (Horned viper): P00622
- Bitis gabonica (Gaboon adder) (Gaboon viper): P00620
- Bitis nasicornis (Rhinoceros adder) (Rhinoceros viper): P00621
- Bombus pensylvanicus (American bumblebee) (Apis pensylvanica): Q7M4I6
- Bombus terrestris (Buff-tailed bumblebee) (Apis terrestris): P82971
- Bos taurus (Bovine): ABHD3 (Q0VC00), PLA2G1B (P00593), PLA2G4A (A4IFJ5), PLA2G3 (Q1JPB9), PLA2G2A (Q56JZ2), PLA2G15 (Q8WMP9), PNPLA2 (Q2KI18), PRDX6 (O77834)
- Bothriechis lateralis (Side-striped palm pitviper): C0HJC1
- Bothriechis nigroviridis (Black-speckled palm pit viper): C0HJL8
- Bothriechis schlegelii (Eyelash palm pitviper): Q6EER4
- Bothrocophias hyoprora (Amazonian hognose viper) (Porthidium hyoprora): P0DUN2, P0DUN1, P0DUN0
- Bothrops alternatus (Urutu) (Rhinocerophis alternatus): P86456
- Bothrops ammodytoides (Yararanata) (Patagonian lancehead): P86907
- Bothrops asper (Terciopelo): P86389, P20474
- Bothrops bilineatus smaragdinus (Two-striped forest-pitviper): P0DUN5
- Bothrops brazili (Brazil's lancehead): P0DUN3, P0DUN4, P0DQP9, P0DQQ0
- Bothrops diporus (Chaco lancehead) (Bothrops neuwiedi diporus): C0HJP9
- Bothrops erythromelas (Caatinga lance head): Q2HZ28
- Bothrops fonsecai (Fonseca's lancehead) (Rhinocerophis fonsecai): P0DMH0
- Bothrops insularis (Golden lancehead) (Lachesis insularis): P84397, Q8QG87, P0DV82
- Bothrops jararaca (Jararaca) (Bothrops jajaraca): P81243, Q9PRZ0
- Bothrops jararacussu (Jararacussu): Q8AXY1, P0CAR8
- Bothrops leucurus (Whitetail lancehead): P0DJ62, P86974
- Bothrops marajoensis (Marajo lancehead): P86803, P86804, B3A0N3
- Bothrops mattogrossensis (Pitviper) (Bothrops neuwiedi mattogrossensis): P0DMK1
- Bothrops moojeni (Lance-headed viper) (Caissaca): G3DT18, P0C8M1
- Bothrops pauloensis (Neuwied's lancehead) (Bothrops neuwiedi pauloensis): C0HJU3, D0UGJ0, P0DM51, P0DM52, P0DM49, P0DM50
- Bothrops pictus (Desert lancehead): Q9I8F8
- Bothrops pirajai (Piraja's lancehead): C9DPL5
- Bovine parvovirus 1 (BPV-1): P07297
- Brotheas amazonicus (Scorpion): C0HMF5
- Bungarus caeruleus (Indian krait): Q6SLM2, Q8QFW4, Q8QFW3, Q6SLM0, Q6SLM1, Q9DF52
- Bungarus candidus (Malayan krait): Q75S48, Q6YNQ0, Q802I1, Q6YIJ3, Q8AY48, Q8AY47, Q75S51, P84475, P84472, P84474
- Bungarus fasciatus (Banded krait) (Pseudoboa fasciata): P0C551, Q90WA7, Q90WA8, P00629, P00627, P14411, Q7LZQ6, P00628, A6MEY4, P14615, B3EWQ8
- Bungarus flaviceps flaviceps (Red-headed krait): Q7T2Q5, Q7T2Q4, Q7T1R0, Q7T1R1
- Bungarus multicinctus (Many-banded krait): P00619, P17934, Q90251, P00606, P00617, P00618, P59018, Q9PU97, Q9PTA1, Q9PTA6, Q9PTA5, Q9PTA7
- Bunodosoma caissarum (Sea anemone): P86780
- Caenorhabditis elegans: ipla-1 (G5EEM9), ipla-2 (Q20500)
- Calliactis polypus (Hermit crab anemone) (Priapus polypus): c56806_g1_i1 (P0DY42)
- Calliophis bivirgatus (Blue Malaysian coral snake) (Maticora bivirgata): P24644, P24645
- Calloselasma rhodostoma (Malayan pit viper) (Agkistrodon rhodostoma): Q9PVF1, Q9PVF0, Q9PVE9, Q9PVF2
- Canis lupus familiaris (Dog) (Canis familiaris): PLA2G1B (P06596), PLA2G15 (Q6XPZ3)
- Carcinus aestuarii (Green crab) (Carcinus mediterraneus): P86517
- Cavia porcellus (Guinea pig): PLA2G1B (P43434), PLA2G2A (P47711), PLB1 (O70320)
- Cerastes cerastes (Horned desert viper): P0CAR9, P0CAS0, P21789, P0DPS4
- Cerrophidion godmani (Porthidium godmani) (Bothrops godmani): P0DQP6, Q6EER5
- Chersonesometrus fulvipes (Indian black scorpion) (Heterometrus fulvipes): Q3YAU5
- Condylactis gigantea (Giant Caribbean anemone) (Condylactis passiflora): D2X8K2
- Conus magus (Magical cone): Q9TWL9
- Conus purpurascens (Purple cone): A0A5C2A2T2, A0A5C1ZXT8, A0A5C1ZW08
- Craspedocephalus borneensis (Borneo pit viper) (Trimeresurus borneensis): Q2YHJ3, Q2YHJ2
- Craspedocephalus gramineus (Bamboo pit viper) (Trimeresurus gramineus): P20476, P81478, P81480, P81479, P70088
- Craspedocephalus puniceus (Flat-nosed pitviper) (Trimeresurus puniceus): Q2YHJ6, Q2YHJ5, P0DJP4, Q2YHJ7
- Cricetulus griseus (Chinese hamster) (Cricetulus barabensis griseus): PLA2G6 (A0A3L7I2I8)
- Crotalus adamanteus (Eastern diamondback rattlesnake): P00623
- Crotalus atrox (Western diamondback rattlesnake): P0CV89, P00624
- Crotalus basiliscus (Mexican west-coast rattlesnake): P0DJM9
- Crotalus durissus cumanensis (South American rattlesnake): P0DJN1, P0DJN3, P0CAS1, P86805, P86806
- Crotalus durissus ruruima (South American rattlesnake) (Mt. Roraima rattlesnake): P86169, P0CAS3, P0CAS4
- Crotalus durissus terrificus (South American rattlesnake): P0DJN5, P0CAS2, P24027, P0CG56, P62022, C0HM14, P0CAS5, P0CAS6, P0CAS7
- Crotalus horridus (Timber rattlesnake): D6MKR0, P0DJR1, P0DJR2, P0DJN6
- Crotalus lepidus lepidus (Mottled rock rattlesnake): P0DJN7
- Crotalus lutosus (Great basin rattlesnake) (Crotalus oreganus lutosus): C0HK05
- Crotalus lutosus abyssus (Grand Canyon rattlesnake) (Crotalus oreganus abyssus): Q7ZTA7
- Crotalus mitchellii mitchellii (San Lucan speckled rattlesnake): P0DJN4
- Crotalus scutulatus scutulatus (Mojave rattlesnake): P62023
- Crotalus tzabcan (Yucatan neotropical rattlesnake) (Crotalus simus tzabcan): A0A193CHJ5
- Crotalus vegrandis (Uracoan rattlesnake) (Crotalus durissus vegrandis): P0DJN0
- Crotalus viridis viridis (Prairie rattlesnake): Q800C4, Q7ZTA6, P0DJM5, Q7ZTA8, Q800C3, Q800C2, Q800C1, Q71QE8
- Daboia palaestinae (Palestine viper) (Vipera palaestinae): Q9PWR6, Q9YGJ7, Q98996
- Daboia russelii (Russel's viper) (Vipera russelii): P86529, A8CG86, A8CG87, A8CG89, A8CG90, P86368, P84674, P59071, C0HK16, P81458, P0DKX1
- Daboia siamensis (Eastern Russel's viper) (Daboia russelii siamensis): A8CG78, P31100, Q7T2R1, Q7T3T5, P0DJP5, A8CG82, Q02471, A8CG84, P18999
- Danio rerio (Zebrafish) (Brachydanio rerio): pla2g4a (P50392), plaat1 (A0A0R4IY06)
- Deinagkistrodon acutus (Hundred-pace snake) (Agkistrodon acutus): Q7SID6, Q1ZY03
- Drysdalia coronoides (White-lipped snake) (Hoplocephalus coronoides): F8J2D0, F8J2D2
- Echis carinatus (Saw-scaled viper): Q7T3S7
- Echis carinatus sochureki (Sochurek's saw-scaled viper) (Echis sochureki): P59170
- Echis coloratus (Carpet viper): Q90ZZ9, Q910A0
- Echis ocellatus (Ocellated saw-scaled viper): P59171
- Echis pyramidum leakeyi (Leakey's carpet viper) (Echis carinatus leakeyi): P59172
- Equus caballus (Horse): PLA2G1B (P00594), PLA2G4A (O77793)
- Eristicophis macmahoni (Leaf-nosed viper): P24293, P24294
- Escherichia coli (strain K12): pldA (P0A921)
- Escherichia coli O157:H7: pldA (P0A922)
- Gallus gallus (Chicken): PLA2G4A (P49147), PRDX6 (Q5ZJF4)
- Gloydius blomhoffii (Mamushi) (Agkistrodon halys blomhoffi): P20249, P04417
- Gloydius halys (Chinese water mocassin) (Agkistrodon halys): O42189, O42190, O42191, O42192, P14418, O42187, P18997, P14421
- Gloydius intermedius (Central Asian pit viper) (Agkistrodon intermedius): C0HMH2, P0DJM8
- Gloydius ussuriensis (Ussuri mamushi) (Gloydius blomhoffii ussuriensis): Q7LZQ4
- Heloderma horridum horridum (Mexican beaded lizard): P04362
- Heloderma suspectum (Gila monster): P16354, P80003
- Hemachatus haemachatus (Rinkhals) (Sepedon haemachatus): P00595
- Hemiscorpius lepturus (Scorpion): A0A1L4BJ46, P0DSN5
- Heterometrus laoticus (Thai giant scorpion): P0DMI6
- Hoffmannihadrurus gertschi (Scorpion) (Hadrurus gertschi): P0C8L9
- Homo sapiens (Human): ABHD3 (Q8WU67), PLA2G1B (P04054), PLA2G4A (P47712), PLA2G4B (P0C869), PLA2G4C (Q9UP65), PLA2G4D (Q86XP0), PLA2G4E (Q3MJ16), PLA2G4F (Q68DD2), PLA2G3 (Q9NZ20), PLA2G5 (P39877), PLA2G2A (P14555), PLA2G2D (Q9UNK4), PLA2G2E (Q9NZK7), PLA2G2F (Q9BZM2), PLA2G10 (O15496), PLA2G15 (Q8NCC3), PLA2G12A (Q9BZM1), PGAP6 (Q9HCN3), PLAAT1 (Q9HDD0), PLAAT2 (Q9NWW9), PLAAT3 (P53816), PLAAT4 (Q9UL19), PLAAT5 (Q96KN8), PLB1 (Q6P1J6), PNPLA2 (Q96AD5), PNPLA3 (Q9NST1), PNPLA4 (P41247), PLA2G6 (O60733), PRDX6 (P30041)
- Hottentotta tamulus (Eastern Indian scorpion) (Mesobuthus tamulus): Q6T178
- Human bocavirus 2 (HBoV2) (Human bocavirus type 2): VP1 (B9UYK7)
- Human bocavirus 3 (HBoV3) (Adelavirus W471): VP1 (C1IWT2)
- Human bocavirus 4 (HBoV4) (Human bocavirus type 4): VP1 (C5IY46)
- Human parvovirus B19 (isolate AU) (HPV B19): P07299
- Human parvovirus B19 (strain HV) (HPV B19): vp (Q9PZT0)
- Hydrophis hardwickii (Hardwick's spine-bellied seasnake) (Lapemis hardwickii): Q8UW31, Q8UW08, Q8UW30
- Hydrophis schistosus (Beaked sea snake) (Enhydrina schistosa): P00610
- Klebsiella pneumoniae: pldA (P37446)
- Lachesis acrochorda (Chocoan bushmaster) (Bothrops acrochordus): C0HMB2
- Lachesis muta muta (Bushmaster): P0C933, P0C932, P0C942, P0C943
- Lachesis muta rhombeata (Atlantic forest bushmaster) (Lachesis rhombeata): B3EWP6
- Lachesis stenophrys (Central American bushmaster): P84651
- Laticauda colubrina (Yellow-lipped sea krait) (Banded sea krait): Q8UUI0, P10116, Q8UUH9, Q8UUH8, Q8UUH7
- Laticauda laticaudata (Blue-ringed sea krait) (Blue-lipped sea krait): Q8UUI4, Q8UUI3, Q8UUI2, Q8UUI1, P19000
- Laticauda semifasciata (Black-banded sea krait) (Pseudolaticauda semifasciata): P00611, P00612, P00613, Q9I847, Q9I845, Q9I844, Q9I843, Q9I842, Q9I837, Q9I846, Q8JFG2, Q8JFB2
- Liocheles australasiae (Dwarf wood scorpion): P0DRM4
- Macaca fascicularis (Crab-eating macaque) (Cynomolgus monkey): PRDX6 (Q2PFL9)
- Macrovipera lebetinus (Levantine viper) (Vipera lebetina): C3W4R6, B6CQR5
- Macrovipera lebetinus transmediterranea (Blunt-nosed viper) (Vipera lebetina transmediterranea): B5U6Z2
- Meiacanthus atrodorsalis (Forktail blenny) (Petroscirtes atrodorsalis): P0DP54
- Mesocricetus auratus (Golden hamster): PRDX6 (P86215)
- Micrurus altirostris (Uruguayan coral snake) (Elaps altirostris): F5CPF0, F5CPF1
- Micrurus corallinus (Painted coral snake) (Elaps corallinus): Q8AXW7
- Micrurus dumerilii (Coral snake): C0HKB8
- Micrurus lemniscatus (South American coral snake): C0HLB8
- Micrurus mipartitus (Red-tailed coral snake): C0HKB9
- Micrurus nigrocinctus (Central American coral snake) (Gargantilla): P21790, P21791, P21792, P81166, P81167
- Micrurus pyrrhocryptus (Coral snake): P0CAS9, P0CAT0, P0CAT1
- Micrurus tener microgalbineus (Spotted coral snake) (Micrurus fulvius microgalbineus): P25072
- Monodelphis domestica (Gray short-tailed opossum): PLB1 (Q06HQ7)
- Mus musculus (Mouse): Abhd3 (Q91ZH7), Pla2g1b (Q9Z0Y2), Pla2g4a (P47713), Pla2g4b (P0C871), Pla2g4c (Q64GA5), Pla2g4d (Q50L43), Pla2g4e (Q50L42), Pla2g4f (Q50L41), Pla2g3 (Q8BZT7), Pla2g5 (P97391), Pla2g2a (P31482), Pla2g2c (P48076), Pla2g2d (Q9WVF6), Pla2g2e (Q9QUL3), Pla2g2f (Q9QZT4), Pla2g10 (Q9QXX3), Pla2g15 (Q8VEB4), Pla2g12a (Q9EPR2), Pgap6 (Q9ESN3), Plaat1 (Q9QZU4), Plaat3 (Q8R3U1), Plaat5 (Q9CPX5), Plb1 (Q3TTY0), Pnpla2 (Q8BJ56), Pnpla3 (Q91WW7), Pla2g6 (P97819), Prdx6 (O08709)
- Naja atra (Chinese cobra): P00598, Q91133, A4FS04
- Naja haje haje (Egyptian cobra): P0DUG4
- Naja kaouthia (Monocled cobra) (Naja siamensis): P00596, P00597
- Naja melanoleuca (Forest cobra) (Black-lipped cobra): P00600, P00601, P00599
- Naja mossambica (Mozambique spitting cobra): P00602, P00603, P00604
- Naja naja (Indian cobra): P86542, P15445
- Naja nigricollis (Black-necked spitting cobra): P0DKU3, P0DKU4, P00605
- Naja oxiana (Central Asian cobra) (Oxus cobra): P25498
- Naja pallida (Red spitting cobra): P14556
- Naja sagittifera (Andaman cobra): P60044, P60045, Q6T179, Q5G291, Q5G290, P60043
- Naja sputatrix (Malayan spitting cobra) (Naja naja sputatrix): Q92086, Q9I900, Q92084, Q92085
- Neisseria meningitidis serogroup B (strain ATCC BAA-335 / MC58): NMB0464 (Q9K0U7)
- Notechis scutatus scutatus (Eastern tiger snake) (Naja scutata scutata): Q9PSN5, P20146, P08873, P00609, P00608, Q7LZG5
- Ophiophagus hannah (King cobra) (Naja hannah): P80966, Q9DF33, Q9DF56
- Ophryacus sphenophrys (Broad-horned pitviper) (Bothrops sphenophrys): C0HLF7
- Opisthacanthus cayaporum (South American scorpion): P86119, P86120
- Oryctolagus cuniculus (Rabbit): PLA2G1B (Q7M334), PLA2G4A (Q9TT38), PLA2G2A (P14422), PLB1 (Q05017)
- Oryza sativa subsp. japonica (Rice): PLA2-I (Q9XG80), PLA2-II (Q9XG81), PLA2-III (Q10E50)
- Ovis aries (Sheep): PLA2G1B (P14419)
- Ovophis monticola (Chinese mountain pitviper) (Trimeresurus monticola): P0DJJ7
- Ovophis okinavensis (Ryukyu Island pit viper) (Trimeresurus okinavensis): P00625
- Oxyuranus microlepidotus (Inland taipan) (Diemenia microlepidota): Q45Z42
- Oxyuranus scutellatus (Coastal taipan): P0DRL0
- Oxyuranus scutellatus canni (Papuan taipan): P0DKT7
- Oxyuranus scutellatus scutellatus (Australian taipan) (Coastal taipan): Q4VRI5, Q45Z47, P00614, Q7LZG2
- Pandinus imperator (Emperor scorpion): P59888, P0DKU2
- Pithecopus azureus (Orange-legged monkey tree frog) (Phyllomedusa azurea): C0HLL2
- Plasmodium falciparum (isolate NF54): PATPL1 (W7K139)
- Pongo abelii (Sumatran orangutan) (Pongo pygmaeus abelii): PLA2G4A (Q5R8A5), PLAAT3 (Q5R611), PRDX6 (Q5R7E0)
- Porthidium nasutum (Hognosed pitviper) (Bothrops nasutus): B3EWG8
- Porthidium ophryomegas (Slender hognose viper): C0HLF0
- Primate bocaparvovirus 1 (strain Human bocavirus 1 type 1) (HBoV1) (Human bocavirus type 1): VP1 (Q3YPH4)
- Proteus vulgaris: pldA (P37447)
- Protobothrops elegans (Elegant pitviper) (Trimeresurus elegans): Q2PG83, Q2PG81
- Protobothrops flavoviridis (Habu) (Trimeresurus flavoviridis): P06859, Q92147, P0DJJ8, P0DJJ9, C7G1G6, P59264, P59265, Q805A2, Q8JIG0, Q02517, P06860, Q90Y77
- Protobothrops jerdonii (Jerdon's pitviper) (Trimeresurus jerdonii): Q8JIY9
- Protobothrops mangshanensis (Mangshan pitviper) (Zhaoermia mangshanensis): P0DJM6
- Protobothrops mucrosquamatus (Taiwan habu) (Trimeresurus mucrosquamatus): Q91506, Q9I968, Q90W39
- Protobothrops tokarensis (Tokara habu) (Trimeresurus tokarensis): P0DJM7
- Pseudechis australis (Mulga snake) (King brown snake): P20251, P20250, P20253, P20254, P04056, P20256, P04057, P20257, P20255, P20252
- Pseudechis papuanus (Papuan black snake): Q7LZG3
- Pseudechis porphyriacus (Red-bellied black snake): P20258, P20259, P20260
- Pseudocerastes fieldi (Field's horned viper) (Pseudocerastes persicus fieldi): P0DKR3, P0DKR4, P0DKR5
- Pseudonaja textilis (Eastern brown snake): Q9W7J4, Q9W7J3, P23026
- Rattus norvegicus (Rat): Pla2g1b (P04055), Pla2g4a (P50393), Pla2g5 (P51433), Pla2g2a (P14423), Pla2g2c (P39878), Pla2g10 (Q9QZT3), Pla2g15 (Q675A5), Plaat1 (D2KX21), Plaat3 (P53817), Plaat5 (Q4KLN5), Plb1 (O54728), Pnpla2 (P0C548), Pla2g6 (P97570), Prdx6 (O35244)
- Rhopilema nomadica (Mediteranean medusa): P43318
- Saccharomyces cerevisiae (strain ATCC 204508 / S288c) (Baker's yeast): LPL1 (Q08448)
- Salmonella typhi: pldA (P0A232)
- Salmonella typhimurium (strain LT2 / SGSC1412 / ATCC 700720): pldA (P0A231)
- Scolopendra dehaani (Thai centipede) (Scolopendra subspinipes dehaani): P0DPT7, P0DPT8, P0DPT9
- Scolopendra viridis (Giant centipede): C1JAR9
- Shigella flexneri: pldA (P0A923)
- Sistrurus miliarius barbouri (Dusky pigmy rattlesnake) (Sistrurus barbouri): P0DJN8
- Sistrurus miliarius streckeri (Western pigmy rattlesnake): Q6EER6
- Sistrurus tergeminus (Western massasauga) (Sistrurus catenatus tergeminus): Q6EER3, Q6EER2
- Struthio camelus (Common ostrich): PLA2G1B (P86043)
- Sus scrofa (Pig): PLA2G1B (P00592), P04416, PRDX6 (Q9TSX9)
- Trichophyton mentagrophytes (strain ATCC MYA-4681 / CBS 112371) (Arthroderma benhamiae): ARB_02001 (D4B0M5)
- Trimeresurus gracilis (Kikuchi habu): A8E2V8, A8E2V9
- Trimeresurus stejnegeri (Chinese green tree viper) (Viridovipera stejnegeri): P82895, P82896, Q6H3D0, P0DJP6, Q6H3C9, Q6H3C7, P0DJP7, Q6H3C8, P0DJP8, P0DJP9, Q6H3C6, P82893, P0DJQ0, Q6H3C5
- Trimorphodon lambda (Sonoran lyre snake) (Trimorphodon biscutatus lambda): P84736
- Tropidechis carinatus (Australian rough-scaled snake): Q45Z30, Q45Z29, Q45Z28, Q45Z27, Q45Z26, Q45Z25
- Urticina crassicornis (Mottled anemone) (Tealia crassicornis): A7LCJ2
- Vespa orientalis (Oriental hornet): Q7M3V3
- Vipera ammodytes ammodytes (Western sand viper): Q910A1, P00626, P14424, P11407, P34180
- Vipera ammodytes meridionalis (Eastern sand viper): P14420
- Vipera aspis aspis (Aspic viper): Q8JFG0
- Vipera aspis zinnikeri (Asp viper): Q10755
- Vipera berus (Common European adder) (Coluber berus): P31859
- Vipera berus berus (Common viper): P31854
- Vipera nikolskii (Nikolsky's adder) (Vipera berus nikolskii): Q1RP79, Q1RP78
- Vipera renardi (Steppe viper) (Vipera ursinii renardi): F8QN52, F8QN53, F8QN51, F8QN54
- Walterinnesia aegyptia (Desert black snake): C1IC46, C1IC45, P0DQD1
- Xenopus laevis (African clawed frog): pla2g4a (Q7T0T9)
- Xenopus tropicalis (Western clawed frog) (Silurana tropicalis): pla2g4a (B1WAZ6)
- Xylocopa appendiculata circumvolans (Japanese carpenter bee): PLA2 (I7GQA7)
- Xylocopa aruana (Great carpenter bee): P0DXZ6

This is EC 3.1.1.4, phospholipase A2.
Other names: lecithinase A; phosphatidase; phosphatidolipase; phosphatidylcholine 2-acylhydrolase
Class: Hydrolases (EC 3.-.-.-) > Acting on ester bonds (EC 3.1.-.-) > Carboxylic ester hydrolases (EC 3.1.1.-)
Comments:
- Also acts on phosphatidylethanolamine, choline plasmalogen and phosphatides, removing the fatty acid attached to the 2-position.
